# hsa-miR-302b-5p

Organism: Homo sapiens
Source: miRTarBase
Content: experimentally tested microRNA to target interactions; genes are those of the organism named

Weak evidence from HITS-CLIP, PMID 19536157 (14):
AMOTL2, BMPR2, CAPRIN1, CD44, F9, FGF1, GPR75, HSPA4, MSANTD3-TMEFF1, PALM2AKAP2, SLC15A4, TBC1D16, TMEFF1, TMEM218

Weak evidence from HITS-CLIP, PMID 23313552 (4):
REL TFRC TM4SF1 PURB

Weak evidence from HITS-CLIP, PMID 23824327 (26):
CKAP2L, COX7A2L, EIF2S1, OLA1, FAM153B, USP37, GGCX, MRRF, MYADM, CD209, COL4A4, APP, CCDC171, CEMIP2, SNAP47, SYAP1, KCNK5, PAN2, SLC26A9, CHCHD7, WT1, NECTIN4, DCP2, POU2F1, FAM53B,
AP3B1

Weak evidence from HITS-CLIP, PMID 24906430 (1):
ATP9A

Weak evidence from PAR-CLIP, PMID 20371350 (9):
- BUB3 (BUB3 mitotic checkpoint protein)
- DIPK1A (divergent protein kinase domain 1A)
- GDNF (glial cell derived neurotrophic factor)
- GXYLT2 (glucoside xylosyltransferase 2)
- ITGA9 (integrin subunit alpha 9)
- NUP50 (nucleoporin 50)
- RCC2 (regulator of chromosome condensation 2)
- RPL36A-HNRNPH2 (RPL36A-HNRNPH2 readthrough)
- TFAP2A (transcription factor AP-2 alpha)

Weak evidence from PAR-CLIP, PMID 21572407 (17):
- EIF3H (eukaryotic translation initiation factor 3 subunit H)
- PURA (purine rich element binding protein A)
- PPP2CB (protein phosphatase 2 catalytic subunit beta)
- YRDC (yrdC N6-threonylcarbamoyltransferase domain containing)
- SUMO2 (small ubiquitin like modifier 2)
- PMEPA1 (prostate transmembrane protein, androgen induced 1)
- MAP3K5 (mitogen-activated protein kinase kinase kinase 5)
- ISOC1 (isochorismatase domain containing 1)
- LCLAT1 (lysocardiolipin acyltransferase 1)
- YIPF6 (Yip1 domain family member 6)
- GATA6 (GATA binding protein 6)
- GFPT1 (glutamine--fructose-6-phosphate transaminase 1)
- RTL6 (retrotransposon Gag like 6)
- MB21D2 (Mab-21 domain containing 2)
- TBL1XR1 (TBL1X/Y related 1)
- FOXC1 (forkhead box C1)
- RRS1 (regulator of ribosome synthesis 1)

Weak evidence from PAR-CLIP, PMID 22012620 (16):
- CDK6 (cyclin dependent kinase 6)
- CLOCK (clock circadian regulator)
- CNBP (CCHC-type zinc finger nucleic acid binding protein)
- COL4A3 (collagen type IV alpha 3 chain)
- DHX33 (DEAH-box helicase 33)
- DUSP4 (dual specificity phosphatase 4)
- HES2 (hes family bHLH transcription factor 2)
- INIP (INTS3 and NABP interacting protein)
- JAKMIP2 (janus kinase and microtubule interacting protein 2)
- LSAMP (limbic system associated membrane protein)
- SAR1A (secretion associated Ras related GTPase 1A)
- TFCP2L1 (transcription factor CP2 like 1)
- TGOLN2 (trans-golgi network protein 2)
- TNRC6A (trinucleotide repeat containing adaptor 6A)
- ZMYM1 (zinc finger MYM-type containing 1)
- ZNF134 (zinc finger protein 134)

Weak evidence from PAR-CLIP, PMID 22100165 (8):
- BTBD7 (BTB domain containing 7)
- LLPH (LLP homolog, long-term synaptic facilitation factor)
- FPGT (fucose-1-phosphate guanylyltransferase)
- HSPA9 (heat shock protein family A (Hsp70) member 9)
- PLCG1 (phospholipase C gamma 1)
- CCNT2 (cyclin T2)
- SCRN1 (secernin 1)
- EML6 (EMAP like 6)

Weak evidence from PAR-CLIP, PMID 23446348 (5):
CTC1, HOXA5, PER1, TFDP1, ZNF793

Weak evidence from PAR-CLIP, PMID 23592263 (7):
FNDC3A, HMGB1, PIK3C2B, PRR14L, TMOD3, TYRP1, ZBTB33

Weak evidence from PAR-CLIP, PMID 24398324 (2):
XPO4, EPHA2

Weak evidence from PAR-CLIP, PMID 26701625 (1):
- GRK2 (G protein-coupled receptor kinase 2)

Weak evidence from PAR-CLIP, PMID 27292025 (3):
- CLDN12 (claudin 12)
- IPO7 (importin 7)
- SPATA2 (spermatogenesis associated 2)
